ModelSEED biochemistry: compounds

Branched-chain-2-keto-acid-deH-P (cpd22471): synonyms [3-methyl-2-oxobutanoate dehydrogenase (acetyl-transferring)] phosphate; a phosphorylated branched-chain 2-keto acid dehydrogenase; MetaCyc Branched-chain-2-keto-acid-deH-P; reaction: ATP + Branched-chain-2-keto-acid-deHase <=> ADP + Branched-chain-2-keto-acid-deH-P (rxn17692)
Branched-chain-2-keto-acid-deHase (cpd22472): synonyms [3-methyl-2-oxobutanoate dehydrogenase (acetyl-transferring)]; a branched-chain 2-keto acid dehydrogenase; MetaCyc Branched-chain-2-keto-acid-deHase; reaction: ATP + Branched-chain-2-keto-acid-deHase <=> ADP + Branched-chain-2-keto-acid-deH-P (rxn17692)
Brassinolide-Sulfates (cpd22473): formula C28H44O6R4, charge 0; SMILES *O[C@@H]([C@H](O*)[C@@H](C)C1CC[C@H]2C3COC(=O)[C@H]4C[C@H](O*)[C@H](O*)C[C@]4(C)C3CC[C@]12C)[C@@H](C)C(C)C; synonyms BL sulfate; a brassinolide sulfate; MetaCyc Brassinolide-Sulfates; reaction: 3-phosphoadenylylsulfate + Brassinolide <=> Adenosine 3-5-bisphosphate + Brassinolide-Sulfates (rxn21173)
C19 skeleton (cpd22479): formula C19H23O4, charge -1, mass 316.0; SMILES C=C1C[C@]23C[C@@H]1CC[C@H]2[C@@]12CCC[C@](C)(C(=O)O1)[C@H]2[C@@H]3C(=O)[O-]; InChIKey MHVYWTXXZIFXDT-NCZVAQAKSA-M; synonyms C19-GA skeleton; C19-GAs; C19-gibberellin skeleton; closed lactone gibberellin skeleton; MetaCyc C19SKELETON
N-acetylmuramoyl-L-alanyl-D-glutamyl-meso-2,6-diaminoheptanedioate- D-alanyl-D-alanine-diphosphoundecaprenol (cpd22480): formula C87H139N7O23P2, charge -4, mass 1715.0; SMILES CC(=O)N[C@H]1C(OP(=O)([O-])OP(=O)([O-])OC/C=C(\C)CC/C=C(\C)CC/C=C(\C)CC/C=C(\C)CC/C=C(\C)CC/C=C(\C)CC/C=C(\C)CC/C=C(\C)CC/C=C(\C)CC/C=C(\C)CCC=C(C)C)O[C@H](CO)[C@@H](O)[C@@H]1OC(C)C(=O)N[C@@H](C)C(=O)N[C@H](CCC(=O)[O-])C(=O)N[C@H](CCC[C@H]([NH3+])C(=O)[O-])C(=O)N[C@H](C)C(=O)N[C@H](C)C(=O)[O-]; InChIKey QSVYTJPCVMYPIS-HDFHLOPTSA-J; MetaCyc C2
C20 skeleton (cpd22482): formula C20H26O4, charge -2, mass 332.0; SMILES C=C1C[C@]23C[C@@H]1CC[C@H]2[C@]1(C)CCC[C@@](C)(C(=O)[O-])[C@H]1[C@@H]3C(=O)[O-]; InChIKey UJFQJDAESQJXTG-ZXNKCSPYSA-L; synonyms C20-GA skeleton; C20-GAs; C20-gibberellin skeleton; open lactone gibberrellin skeleton; MetaCyc C20SKELETON
C34-Botryococcenes (cpd22485): formula C34H58, charge 0, mass 466.0; SMILES C=CC(C)(/C=C/C(C)CCC(C)C(=C)CCC(C)C(=C)C)CCC(C)/C(C)=C\CC(C)C(=C)C; InChIKey RTJNCOBGELQZOV-RGELNFILSA-N; synonyms a C34 botryococcenes; MetaCyc C34-Botryococcenes; reaction: S-Adenosyl-L-methionine + C33 botryococcene <=> S-Adenosyl-homocysteine + H+ + C34-Botryococcenes (rxn23572)
C3b-Proteins (cpd22486): synonyms complement component protein C3b; MetaCyc C3b-Proteins; reaction: H2O + C3b-Proteins <=> C3c-Proteins + C3d-Proteins (rxn23240)
C3c-Proteins (cpd22487): synonyms complement component protein C3c; MetaCyc C3c-Proteins; reaction: H2O + C3b-Proteins <=> C3c-Proteins + C3d-Proteins (rxn23240)
C3d-Proteins (cpd22488): synonyms complement component protein C3d; MetaCyc C3d-Proteins; reaction: H2O + C3b-Proteins <=> C3c-Proteins + C3d-Proteins (rxn23240)
C4c-Proteins (cpd22493): synonyms complement component protein C4c; MetaCyc C4c-Proteins; reaction: H2O + C4b-Proteins <=> C4c-Proteins + C4d-Proteins (rxn18096)
C4d-Proteins (cpd22494): synonyms complement component protein C4d; MetaCyc C4d-Proteins; reaction: H2O + C4b-Proteins <=> C4c-Proteins + C4d-Proteins (rxn18096)
L-alanyl-D-glutamyl-meso-2,6-diaminoheptane-D-alanyl-D-alanine (cpd22496): formula C21H35N6O10, charge -1, mass 532.0; SMILES C[C@H]([NH3+])C(=O)N[C@H](CCC(=O)N[C@@H](CCC[C@@H]([NH3+])C(=O)[O-])C(=O)N[C@H](C)C(=O)N[C@H](C)C(=O)[O-])C(=O)[O-]; InChIKey RALYHMDCAUUMJL-BPKMXRTBSA-M; synonyms pentapeptide; MetaCyc C7
D,D-2,6-diaminopimelate (cpd22498): formula C7H14N2O4, charge 0, mass 190.0; SMILES [NH3+][C@H](CCC[C@@H]([NH3+])C(=O)[O-])C(=O)[O-]; InChIKey GMKMEZVLHJARHF-RFZPGFLSSA-N; synonyms D,D-A2pm; D,D-DAP; D,D-alpha-epsilon-diaminopimelate; D,D-diaminopimelate; DD-2,6-diaminopeptanedioate; MetaCyc C8
carbamoyl oxamate (cpd22507): formula C3H5N2O4, charge -1, mass 134.0; SMILES NC(=O)OC(N)C(=O)[O-]; InChIKey FXNSWXURGWQXEG-UHFFFAOYSA-M; synonyms O-carbamoyl oxamate; MetaCyc CARBAMOYLOXAMATE
CARBON-MONOXIDE-DEHYDROGENASE-APO-FORM (cpd22508): synonyms an apo-[carbon monoxide dehydrogenase]; MetaCyc CARBON-MONOXIDE-DEHYDROGENASE-APO-FORM; reaction: Ni2+ + CARBON-MONOXIDE-DEHYDROGENASE-APO-FORM <=> Holo-CO-dehydrogenases (rxn22749)
a carbonyl group (cpd22509): MetaCyc CARBONYL-GROUP
2-carboxy-3-keto-D-arabinitol-1,5-bisphosphate (cpd22510): formula C6H7O13P2, charge -5, mass 354.0; SMILES O=C(COP(=O)([O-])[O-])C(O)C(O)(COP(=O)([O-])[O-])C(=O)[O-]; InChIKey JEGOLBDTQSYOND-UHFFFAOYSA-I; MetaCyc CARBOXY-ARABINITOL-PP
a carboxyl group (cpd22511): formula CHO2, charge 0, mass 45.018; synonyms carboxyl; MetaCyc CARBOXYL-GROUP
(aminooxy)acetate (cpd22512): formula C2H4NO3, charge -1, mass 91.0; SMILES NOCC(=O)[O-]; InChIKey NQRKYASMKDDGHT-UHFFFAOYSA-M; synonyms (aminooxy)acetic acid; aminooxyacetate; carboxymethoxylamine; hydroxylamine-O-acetic acid; MetaCyc CARBOXYMETHOXYLAMINE
carnitine metabolism cofactor (cpd22514): synonyms cofactor; MetaCyc CARNITINE-COFACTOR; reaction: carnitine metabolism pre-cofactor <=> carnitine metabolism cofactor (rxn19248)
carnitine metabolism pre-cofactor (cpd22515): synonyms pre-cofactor; MetaCyc CARNITINE-PRE-COFACTOR; reaction: carnitine metabolism pre-cofactor <=> carnitine metabolism cofactor (rxn19248)
CDP-2-3-4-Saturated-Diacylglycerols (cpd22516): formula C20H29N3O15P2R2, charge -2; SMILES *CCCC(=O)OC[C@H](COP(=O)([O-])OP(=O)([O-])OC[C@H]1O[C@@H](n2ccc(N)nc2=O)[C@H](O)[C@@H]1O)OC(=O)CCC*; synonyms CDP-1,2-diglyceride; CDP-diglyceride; a CDP-2,3,4-saturated-diacylglycerol; MetaCyc CDP-2-3-4-Saturated-Diacylglycerols; reaction: CTP + H+ + 2-3-4-Saturated-L-Phosphatidates <=> PPi + CDP-2-3-4-Saturated-Diacylglycerols (rxn26359)
1-hydroxy-3-chloro-2-propanone-phosphate (cpd22520): formula C3H4ClO5P, charge -2, mass 188.0; SMILES O=C(CCl)COP(=O)([O-])[O-]; InChIKey OAZBZQJUELMYST-UHFFFAOYSA-L; synonyms chloroacetol-phosphate; MetaCyc CHLOROACETOL-PHOSPHATE
CHONDROITIN-46-DISULFATE (cpd22522): formula C54H77N3O53R3S3, charge -5; SMILES *[NH2+][C@@H](CO[C@@H]1OC[C@@H](O[C@@H]2O[C@H](CO)[C@H](O)[C@H](O[C@@H]3O[C@H](CO)[C@H](O)[C@H](O[C@@H]4O[C@H](C(=O)[O-])[C@@H](O[C@@H]5O[C@H](CO)[C@H](OS(=O)(=O)[O-])[C@H](O[C@@H]6O[C@H](C(=O)[O-])[C@@H](O[C@@H]7O[C@H](COS(=O)(=O)[O-])[C@H](OS(=O)(=O)[O-])[C@H](OC8O[C@H](C(=O)[O-])[C@@H](O*)[C@H](O)[C@H]8O)[C@H]7NC(C)=O)[C@H](O)[C@H]6O)[C@H]5NC(C)=O)[C@H](O)[C@H]4O)[C@H]3O)[C@H]2O)[C@H](O)[C@H]1O)C(*)=O; synonyms [chondroitin]-4-O,6-O-bissulfo-N-acetylgalactosamine; [chondroitin]-N-acetyl-galactosamine 4',6'-bissulfate; [chondroitin]-N-acetyl-galactosamine 4',6'-disulfate; a [chondroitin-sulfate] containing 4,6-di-O-sulfo-N-acetyl-D-galactosamine; MetaCyc CHONDROITIN-46-DISULFATE; reaction: 3-phosphoadenylylsulfate + CHONDROITIN-4-SULFATE <=> Adenosine 3-5-bisphosphate + H+ + CHONDROITIN-46-DISULFATE (rxn24530)
CIS-D2-ENOYL-COA (cpd22523): formula C25H35N7O17P3RS, charge -4; SMILES *C/C=C\C(=O)SCCNC(=O)CCNC(=O)[C@H](O)C(C)(C)COP(=O)([O-])OP(=O)([O-])OC[C@H]1O[C@@H](n2cnc3c(N)ncnc32)[C@H](O)[C@@H]1OP(=O)([O-])[O-]; MetaCyc CIS-D2-ENOYL-COA; reaction: NADP + ACYL-COA <=> NADPH + H+ + CIS-D2-ENOYL-COA (rxn19311)
CIS-DELTA3-ENOYL-COA (cpd22524): formula C25H35N7O17P3RS, charge -4; SMILES */C=C\CC(=O)SCCNC(=O)CCNC(=O)[C@H](O)C(C)(C)COP(=O)([O-])OP(=O)([O-])OC[C@H]1O[C@@H](n2cnc3c(N)ncnc32)[C@H](O)[C@@H]1OP(=O)([O-])[O-]; synonyms a (3Z)-alk-3-enoyl-CoA; a cis-3-enoyl-CoA; a cis-delta3-enoyl-CoA; MetaCyc CIS-DELTA3-ENOYL-COA; reaction: CIS-DELTA3-ENOYL-COA <=> TRANS-D2-ENOYL-COA (rxn19654)
CoA (cpd22528): formula C21H32N7O16P3S, charge 0, mass 763.502; synonyms a coenzyme-A group; coenzyme-A-group; MetaCyc COA-GROUP
5,7-dihydroxy-2-methylchromone (cpd22529): formula C10H7O4, charge -1, mass 192.0; SMILES Cc1cc(=O)c2c(O)cc([O-])cc2o1; InChIKey NCUJRUDLFCGVOE-UHFFFAOYSA-M; synonyms 5,7-Dihydroxy-2-methyl-4H-chromen-4-one; 5,7-dihydroxy-2-methyl-4H-chromen-4-one; 5-hydroxy-2-methyl-4-oxo-4H-chromen-7-olate; noreugenin; KEGG C20462; MetaCyc CPD-0; ChEBI 77977; reaction: 4 H+ + 5 Malonyl-CoA => H2O + 5 CoA + 5 CO2 + 5,7-dihydroxy-2-methylchromone (rxn21299)
31-O-demethylFK-506 (cpd22530): formula C43H67NO12, charge 0, mass 789.0; SMILES C=CCC1/C=C(\C)CC(C)CC(OC)C2OC(O)(C(=O)C(=O)N3CCCCC3C(=O)OC(/C(C)=C/C3CCC(O)C(O)C3)C(C)C(O)CC1=O)C(C)CC2OC; InChIKey VHOPGJHKSPGXIZ-AMASXYNMSA-N; synonyms 31-O-desmethylFK-506; MetaCyc CPD-10014; reaction: S-Adenosyl-L-methionine + 31-O-demethylFK-506 <=> S-Adenosyl-homocysteine + H+ + FK506 (rxn25531)
F390-A (cpd22531): formula C39H43N10O24P2, charge -5, mass 1102.0; SMILES C[C@H](OP(=O)([O-])OC[C@@H](O)[C@@H](O)[C@@H](O)Cn1c2nc(=O)[nH]c(=O)c-2cc2ccc(OP(=O)([O-])OC[C@H]3O[C@@H](n4cnc5c(N)ncnc54)[C@H](O)[C@@H]3O)cc21)C(=O)N[C@@H](CCC(=O)N[C@@H](CCC(=O)[O-])C(=O)[O-])C(=O)[O-]; InChIKey WYXLWMBDMKFRML-CSDPJWOXSA-I; synonyms P-5-(S)-N-(N-(1-Oxo-2-(phosphonooxy)propyl)-L-gamma-glutamyl)-L-glutamate; P-5-(S)-N-(N-(1-Oxo-2-(phosphooxy)propyl)-gamma-L-glutamyl)-L-glutamate; coenzyme F390-A; factor 390 A; MetaCyc CPD-10017; reaction: ATP + coenzyme F420-2 => PPi + F390-A (rxn25532)
L-5-benzyl-hydantoin (cpd22532): formula C10H10N2O2, charge 0, mass 190.0; SMILES O=C1NC(=O)[C@H](Cc2ccccc2)N1; InChIKey DBOMTIHROGSFTI-QMMMGPOBSA-N; synonyms (5S)-5-benzyl-2,4-imidazolidinedione; (5S)-5-benzyl-hydantoin; (5S)-5-benzylhydantoin; L-5-benzylhydantoin; MetaCyc CPD-10019; reaction: L-5-benzyl-hydantoin <=> D-5-benzyl-hydantoin (rxn25534)
D-5-benzyl-hydantoin (cpd22533): formula C10H10N2O2, charge 0, mass 190.0; SMILES O=C1NC(=O)[C@@H](Cc2ccccc2)N1; InChIKey DBOMTIHROGSFTI-MRVPVSSYSA-N; synonyms (5R)-5-benzyl-2,4-imidazolidinedione; (5R)-5-benzyl-hydantoin; (5R)-5-benzylhydantoin; D-5-benzylhydantoin; MetaCyc CPD-10020; reaction: L-5-benzyl-hydantoin <=> D-5-benzyl-hydantoin (rxn25534)
D-5-(3'-indolylmethylene)-hydantoin (cpd22534): formula C12H9N3O2, charge 0, mass 227.0; synonyms (R)-5-(3'-indolylmethylene)-hydantoin; (S)-5-(3'-indolylmethylene)-hydantoin; L-5-(3'-indolylmethylene)-hydantoin; MetaCyc CPD-10021, CPD-10022, D-5-3-indolylmethylene-hydantoin
D-5-(2'-methylthioethyl)-hydantoin (cpd22535): formula C6H10N2O2S, charge 0, mass 174.0; SMILES CSCC[C@H]1NC(=O)NC1=O; InChIKey SBKRXUMXMKBCLD-SCSAIBSYSA-N; synonyms (5R)-5-[2-(methylsulfanyl)ethyl]imidazolidine-2,4-dione; D-5-(2-methylthioethyl)hydantoin; D-5-[(2'-(methylsulfanyl)ethyl]-hydantoin; D-5-[2-(methylsulfanyl)ethyl]hydantoin; D-5-methylthioethylhydantoin; D-methionine hydantoin; methionine hydantoin; MetaCyc CPD-10023; ChEBI 137150; reaction: H2O + D-5-(2'-methylthioethyl)-hydantoin <=> H+ + N-carbamoyl-D-methionine (rxn53469)
5-(2-methylthioethyl)hydantoin (cpd22536): formula C6H10N2O2S, charge 0, mass 174.0; SMILES CC(S)C[C@@H]1NC(=O)NC1=O; InChIKey AZVYKZVXFUFETE-BKLSDQPFSA-N; synonyms L-5-(2'-methylthioethyl)-hydantoin; L-5-[2'-(methylsulfanyl)ethyl]-hydantoin; L-5-methylthioethylhydantoin; MetaCyc CPD-10024
(3R,6R)-6-isopropenyl-3-methyloxepan-2-one (cpd22538): formula C10H16O2, charge 0, mass 168.0; SMILES C=C(C)[C@@H]1CC[C@@H](C)C(=O)OC1; InChIKey BBKYOZJVRPOMGL-RKDXNWHRSA-N; synonyms (3R,6S)-3-methyl-6-(prop-1-en-2-yl)oxepan-2-one; MetaCyc CPD-10048; ChEBI 64230; reaction: NADPH + O2 + H+ + (1R,4R)-Dihydrocarvone => H2O + NADP + (3R,6R)-6-isopropenyl-3-methyloxepan-2-one (rxn25542)
CPD-10071 (cpd22541): formula C10H17O3, charge -1, mass 186.0; SMILES C=C(C)[C@@H](CO)CCC(C)C(=O)[O-]; InChIKey QJXGZJIBSSFJPK-YGPZHTELSA-M; synonyms (5R)-6-hydroxy-5-isopropenyl-2-methylhexanoate; MetaCyc CPD-10071; reaction: H2O + (3S,6R)-6-Isopropenyl-3-methyl-2-oxo-oxepanone => H+ + CPD-10071 (rxn25565)